Type: protein
Organism: Homo sapiens

Targets:
[this protein] up-regulates the quantity of 5-hydroxy-L-tryptophan (small molecule) by chemical modification. PMID 31024440
[this protein] down-regulates the quantity of tryptophan (small molecule) by chemical modification. PMID 31024440

Regulator: TPH2
Identifier: Q8IWU9
Protein name: Tryptophan 5-hydroxylase 2